Tlr2 (MGI:MGI:1346060)
Organism: Mus musculus
Type: Gene Ontology causal activity model

Annotated activities:
- Tlr2 has diacyl lipopeptide binding [direct assay: PMID 17889651]
- Tlr2 has lipoteichoic acid binding [direct assay: PMID 19931471]
- Tlr2 acts causally upstream of or within response to bacterium (input Staphylococcus aureus) [mutant phenotype: PMID 17114491]
- Tlr2 acts causally upstream of or within cellular response to lipoteichoic acid [sequence orthology: GO_REF:0000008]
- Tlr2 acts causally upstream of or within response to molecule of fungal origin [mutant phenotype: PMID 12719478]
- Tlr2 acts causally upstream of or within detection of diacyl bacterial lipopeptide [sequence orthology: GO_REF:0000008]
- Tlr2 acts causally upstream of or within positive regulation of tumor necrosis factor production [mutant phenotype: PMID 10549626, PMID 11067888, PMID 12719478, PMID 16239543]
- Tlr2 acts causally upstream of or within cellular response to diacyl bacterial lipopeptide [sequence orthology: GO_REF:0000008]
- Tlr2 acts causally upstream of or within positive regulation of leukocyte migration (occurs in peritoneal cavity) [mutant phenotype: PMID 17114491]
- Tlr2 acts causally upstream of or within defense response to Gram-positive bacterium (input Staphylococcus aureus subsp. aureus MSSA476) [mutant phenotype: PMID 19139201]
- Tlr2 acts causally upstream of or within detection of triacyl bacterial lipopeptide [sequence orthology: GO_REF:0000008]
- Tlr2 acts causally upstream of or within negative regulation of interleukin-12 production [mutant phenotype: PMID 16949315]
- Tlr2 acts causally upstream of or within positive regulation of xenophagy (occurs in macrophage) [mutant phenotype: PMID 22033934]
- Tlr2 acts causally upstream of or within MyD88-dependent toll-like receptor signaling pathway (occurs in macrophage) [genetic interaction: PMID 12719478]
- Tlr2 acts causally upstream of or within regulation of dendritic cell cytokine production [direct assay: PMID 19047410]
- Tlr2 acts causally upstream of or within positive regulation of interleukin-6 production [mutant phenotype: PMID 10549626, PMID 11067888]
- Tlr2 acts causally upstream of or within positive regulation of macrophage cytokine production [mutant phenotype: PMID 10549626]
- Tlr2 acts causally upstream of or within positive regulation of ERK1 and ERK2 cascade (occurs in macrophage) [mutant phenotype: PMID 22033934]
- Tlr2 acts causally upstream of or within defense response to Gram-positive bacterium (input Staphylococcus aureus) [mutant phenotype: PMID 15690042]
- Tlr2 acts causally upstream of or within cellular response to triacyl bacterial lipopeptide [sequence orthology: GO_REF:0000008]
- Tlr2 acts causally upstream of or within response to peptidoglycan [mutant phenotype: PMID 17114491]
- Tlr2 acts causally upstream of or within positive regulation of cytokine production [genetic interaction: PMID 19770268]
- Tlr2 acts causally upstream of or within defense response [mutant phenotype: PMID 12091878]
- Tlr2 acts causally upstream of or within negative regulation of interleukin-17 production [mutant phenotype: PMID 16239543]
- Tlr2 acts causally upstream of or within cell surface pattern recognition receptor signaling pathway [mutant phenotype: PMID 12719478]
- Tlr2 acts causally upstream of or within positive regulation of chemokine production [mutant phenotype: PMID 16239543]
- Tlr2 acts causally upstream of or within cellular response to peptidoglycan [mutant phenotype: PMID 16949315]
- Tlr2 acts causally upstream of or within cellular response to bacterial lipopeptide (occurs in macrophage) [mutant phenotype: PMID 15690042]
- Tlr2 acts causally upstream of or within positive regulation of nitric oxide biosynthetic process [mutant phenotype: PMID 10549626, PMID 16239543]
- Tlr2 acts causally upstream of or within cellular response to lipoteichoic acid (occurs in macrophage) [mutant phenotype: PMID 15690042]
- Tlr2 acts causally upstream of or within positive regulation of transcription by RNA polymerase II (part of positive regulation of canonical NF-kappaB signal transduction) [sequence orthology: GO_REF:0000008]
- Tlr2 has pattern recognition receptor activity; part of positive regulation of intracellular signal transduction (occurs in macrophage) [mutant phenotype: PMID 22033934]
- Tlr2 has protein binding; input Tlr6 [physical interaction: PMID 19931471]
- Tlr2 has triacyl lipopeptide binding [direct assay: PMID 17889651]
Other statements:
- Tlr2 (located in external side of plasma membrane (part of macrophage)) [direct assay: PMID 15220916]
- Tlr2 (located in plasma membrane) [direct assay: PMID 12719478]
- Tlr2 (part of Toll-like receptor 1-Toll-like receptor 2 protein complex) [sequence orthology: PMID 17889651]
- Tlr2 (part of Toll-like receptor 2-Toll-like receptor 6 protein complex) [physical interaction: PMID 19931471]